# AT5G41120, Esterase/lipase/thioesterase family protein (Arabidopsis thaliana)

Lipid-related gene in the LIPID MAPS Proteome Database (LMP010185). Gene ID 834114. UniProt Q8VYR6.

Synonyms: MEE6.19; MEE6_19
Domains: Alpha/Beta hydrolase fold; Diacylglycerol acyltransferase; Phospholipid/glycerol acyltransferase